Pathway: menaquinone biosynthesis
Organism: Flavobacterium psychrophilum (strain ATCC 49511 / DSM 21280 / CIP 103535 / JIP02/86)

Class: Quinol/quinone metabolism

Member: 2-succinyl-5-enolpyruvyl-6-hydroxy-3-cyclohexene-1-carboxylate synthase, gene menD (FP1676), UniProt A6H070, EC 2.2.1.9
  isochorismate + 2-oxoglutarate + H(+) = 5-enolpyruvoyl-6-hydroxy-2-succinyl-cyclohex-3-ene-1-carboxylate + CO2 [RHEA:25593]
  Cofactors: Mg(2+), Mn(2+), thiamine diphosphate
  Function: Catalyzes the thiamine diphosphate-dependent decarboxylation of 2-oxoglutarate and the subsequent addition of the resulting succinic semialdehyde-thiamine pyrophosphate anion to isochorismate to yield 2-succinyl-5-enolpyruvyl-6-hydroxy-3-cyclohexene-1-carboxylate (SEPHCHC).
  Evidence for the pathway: by sequence model
